RBM39 (RNA binding motif protein 39)
Signalling relations curated in SPIKE. Organism: Homo sapiens.

- Upstream: MYC inhibits (-) RBM39 by transcription regulation. MYC putative target genes [Zeller 2006, PMID 17093053]
- Interacts with: RNPS1 (Y2H) [PMID 17145710]; ESR2 [PMID 11704680]; SF3A2 [PMID 17332742]; MED29 (Y2H) [PMID 17145710]; MED10 (Y2H) [PMID 17145710]; MED19 (Y2H) [PMID 17145710]